Vascular smooth muscle cells
Organism: Homo sapiens
Source: PanglaoDB, cell type

Members (6):
1. ACTA2, MYH11, PDGFRB, SEMA3D, TBX18, WT1